Type: protein
Organism: Homo sapiens

Curated causal relations that act on it:
Inflammation (phenotype) up-regulates [this protein] (indirect).
  Evidence (PMID 11290754; Homo sapiens, eosinophil): Our findings indicate that chemokines acting via CCR3-initiated signaling pathways can very rapidly mobilize preformed stores of IL-4 from within human eosinophils. The means of extracellular release was by noncytotoxic, vesicular transport

M2_polarization (phenotype) up-regulates [this protein] (indirect).
  Evidence (PMID 32454942; Homo sapiens, macrophage): Macrophages and microglia show a high plasticity and have been arbitrarily classified into "M1" (proinflammatory) and "M2" (prorepair, anti-inflammatory) phenotypes depending on their activation state, although it is now widely accepted that this classification is hugely oversimplified, particularly for microglia, and only partially reflects the real situation. M2 polarized cells express a variety of anti-inflammatory mediators, such as IL-4, IL-10, and transforming growth factor-β (TGF-β), and contribute to immunoregulation

PTGS2 (Prostaglandin G/H synthase 2) up-regulates [this protein].
  Evidence (PMID 22225874; Homo sapiens): Cox2 Is a Direct Srf Target Gene and Controls [this protein] Expression

GATA3 (Trans-acting T-cell-specific transcription factor GATA-3) increases the expression of [this protein] by transcriptional regulation (indirect).
  Evidence (PMID 12876556; Homo sapiens, T-lymphocyte): Initiation of transcription of the gene encoding IL-4 in naive T(H) cells is regulated by the T(H) 2-specific transcription factor GATA3

IRF4 (Interferon regulatory factor 4) increases the expression of [this protein] by transcriptional regulation (indirect).
  Evidence (PMID 11956291; Homo sapiens, T-lymphocyte): IRF4 synergizes with NFATc2 and the IL-4-inducing transcription factor, c-maf, to augment IL-4 promoter activity as well as to elicit significant levels of endogenous IL-4 production

JUNB (Transcription factor JunB) increases the expression of [this protein] by transcriptional regulation (indirect).
  Evidence (PMID 21799768; Homo sapiens, T-lymphocyte): Our results suggest that the prolonged IL-4 expression in NFAT1 deficient Th2 cells is mediated by preferential binding of JUNB/SATB1 to the IL-4 promoter with permissive chromatin architecture

NFATC1 (Nuclear factor of activated T-cells, cytoplasmic 1) increases the expression of [this protein] by transcriptional regulation.
  Evidence (PMID 8668213; Homo sapiens): Recombinant NFAT1 can mediate transcription of the interleukin-2, [this protein], tumor necrosis factor alpha, and granulocyte-macrophage colony-stimulating factor promoters in T cells, suggesting that NFAT1 contributes to the CsA-sensitive transcription of these genes during the immune response.

NFATC2 (Nuclear factor of activated T-cells, cytoplasmic 2) increases the expression of [this protein] by transcriptional regulation (indirect).
  Evidence (PMID 11956291; Homo sapiens, T-lymphocyte): IRF4 synergizes with NFATc2 and the IL-4-inducing transcription factor, c-maf, to augment IL-4 promoter activity as well as to elicit significant levels of endogenous IL-4 production

NFATC2 (Nuclear factor of activated T-cells, cytoplasmic 2) up-regulates [this protein] by transcriptional regulation (indirect).
  Evidence (PMID 23612709; Homo sapiens): Activated NFATc2 stimulates myoblast fusion through the increased production of IL-4 and myoferlin

NfKb-p65/p50 (complex: NFKB1, RELA) increases the expression of [this protein] by transcriptional regulation (indirect).
  Evidence (PMID 15048722; Homo sapiens, T-lymphocyte): We demonstrate that NF-kappa B binds to the IL-4 promoter in vivo upon T cell activation. Inhibition of NF-kappa B nuclear translocation in living cells blocked binding of NF-kappa B to the IL-4 promoter. The data provide first evidence that NF-kappa B is directly involved in IL-4 transcription

CIITA (MHC class II transactivator) down-regulates [this protein] by transcriptional regulation (indirect).
  Evidence (PMID 10946277; Homo sapiens, T-lymphocyte): We identified two domains of CIITA that interact with two distinct domains of CBP/p300 that are also recognized by NF-AT. CIITA mutants that retain the ability to interact with CBP/p300 are sufficient to inhibit NF-AT-mediated IL-4 gene expression

LEF1 (Lymphoid enhancer-binding factor 1) represses the expression of [this protein] by transcriptional regulation (indirect).
  Evidence (PMID 18579517; Homo sapiens, T-lymphocyte): We identified a high affinity LEF-1-binding site in the negative regulatory element of the IL-4 promoter. Knockdown LEF-1 expression by LEF-1-specific small interfering RNA resulted in an increase in the IL-4 mRNA expression

POU2F1 (POU domain, class 2, transcription factor 1) represses the expression of [this protein] by transcriptional regulation (indirect).
  Evidence (PMID 11781715; Homo sapiens, T-lymphocyte): Here we show that NFAT proteins are unable to bind to a combined octamer/NFAT site unless the octamer proteins are competed away

TBX21 (T-box transcription factor TBX21) down-regulates [this protein] by transcriptional regulation (indirect).
  Evidence (PMID 17541280; Homo sapiens, T-lymphocyte): IL-4 gene transcription is inhibited by T-bet via the suppression of its promoter activity, independently of IFN-gamma. T-bet facilitates Th1 differentiation through not only upregulation of IFN-gamma, but also downregulation of IL-4 gene transcription

Regulated entity: IL4
Identifier: P05112
Protein name: Interleukin-4